MNXR105943: Amino Acid-Polyamine-Organocation (APC)

Reaction: L-proline (MNXM114) [side 1] + L-ornithine (MNXM741175) [side 2] = L-proline (MNXM114) [side 2] + L-ornithine (MNXM741175) [side 1]
Mass and charge balanced. Transport between compartments.
EC numbers: 2.A.3.8.15

The same reaction in each source database:
- BiGG r2034 (Amino Acid-Polyamine-Organocation (APC)): Ornithine [cytosol] + L-Proline [extracellular] = L-Proline [cytosol] + Ornithine [extracellular]
- VMH r2034: Ornithine [extracellular] + L-proline [cytosol] => Ornithine [cytosol] + L-proline [extracellular]
